Organism: Thermoanaerobacter pseudethanolicus (strain ATCC 33223 / 39E) (Clostridium thermohydrosulfuricum)

Sub-pathway: D-ribose 5-phosphate from beta-D-ribopyranose
Step 1 of 2: D-ribose pyranase, gene rbsD (Teth39_2041), UniProt B0KDE7, EC 5.4.99.62
  beta-D-ribopyranose = beta-D-ribofuranose [RHEA:25432]
  Location: Cytoplasm
  Evidence for the pathway: by sequence model

Pathway: D-ribose degradation (carbohydrate metabolism) in Thermoanaerobacter pseudethanolicus (strain ATCC 33223 / 39E) (Clostridium thermohydrosulfuricum).
